CD247 (Homo sapiens): relations recorded in PhosphoSitePlus

CD247 has its phosphorylation controlled by LCK [PMID 9047237, 12040176, 12522270, 15144186, 15343367, 15570572 and 25 more].
CD247 has its state changed by LCK [PMID 1374684, 1381348, 2466336, 2833705, 7517665, 7543144 and 152 more].